Category: Progestin and adipoQ receptor family
Organism: Homo sapiens
Source: HGNC, mainclass

Members (11):
ADIPOR1, ADIPOR2, MMD, MMD2, PAQR3, PAQR4, PAQR5, PAQR6, PAQR7, PAQR8, PAQR9